ScyL2, AsaB-like alphaKGDD (MITE MITE0000119; uniprot UPI001BB5DFC0, genpept QTE75998.1)

Cofactors: a-Ketoglutaric acid, Fe
Auxiliary enzymes: ScyR4 (Isochorismatase-like enzyme)

Reaction 1: hydroxylation. Hydroxylation of deoxyscytalidin C6 to scytalidin 
  CCCCC[C@@H]1CC2=C(C[C@H](CCCC)CC3=C1C(=O)OC3=O)C(=O)OC2=O => CCCCC[C@@H]1CC2=C(C[C@](O)(CCCC)CC3=C1C(=O)OC3=O)C(=O)OC2=O (Hydroxylation of deoxyscytalidin (C-6) to scytalidin ) [intermediate]
  reaction SMARTS: [#6:1]-[#6:2]-[#6:3]-[#6:4]-[#6:5]\[#6@:6]1-[#6:18]2-[#6:19](-[#8:21]-[#6:22](=[#8:23])-[#6:17]=2-[#6:16]-[#6@@:11](\[#6:12]-[#6:13]-[#6:14]-[#6:15])-[#6:10]-[#6:9]2-[#6:24](-[#8:26]-[#6:27](=[#8:28])-[#6:8]=2-[#6:7]-1)=[#8:25])=[#8:20]>>[#6:1]-[#6:2]-[#6:3]-[#6:4]-[#6:5]\[#6@:6]1-[#6:18]2-[#6:19](-[#8:21]-[#6:22](=[#8:23])-[#6:17]=2-[#6:16]-[#6@@:11](/[#8])(-[#6:12]-[#6:13]-[#6:14]-[#6:15])-[#6:10]-[#6:9]2-[#6:24](-[#8:26]-[#6:27](=[#8:28])-[#6:8]=2-[#6:7]-1)=[#8:25])=[#8:20]
  evidence: In vitro assay, Knock-out studies; doi:10.1039/d0sc04309e, doi:10.1039/d5ra02147b

References: doi:10.1039/d0sc04309e, doi:10.1039/d5ra02147b